Relations of Homo sapiens ATP6V1C1 in Recon X, through Pathway Commons
Pathway Commons derived these pairs by rule from the database's reactions. Any PMIDs belong to those reactions, and may not test the pair.

ATP6V1C1 catalyses a step that follows the step catalysed by ABTB2 [PMID 1657986, 10224039, 12054464, 12628346]; AQP8 [PMID 10224039, 12628346, 15749715]; CA1 [PMID 120192, 234739, 1554744, 2169869, 3080418, 4994926 and 21 more]; CA12 [PMID 7574487, 10224039, 11101628, 11172051, 11676494, 12628346 and 1 more]; CA13 [PMID 120192, 234739, 1554744, 2169869, 3080418, 4994926 and 21 more]; CA2 [PMID 120192, 234739, 1554744, 2169869, 3080418, 4994926 and 21 more]; CA3 [PMID 120192, 234739, 1554744, 2169869, 3080418, 4994926 and 21 more]; CA4 [PMID 7574487, 10224039, 11101628, 11172051, 11676494, 12628346 and 1 more]; CA7 [PMID 120192, 234739, 1554744, 2169869, 3080418, 4994926 and 21 more]; CA9 [PMID 7574487, 10224039, 11101628, 11172051, 11676494, 12628346 and 1 more]; CAT [PMID 1657986, 10224039, 12054464, 12628346]; ITPA [PMID 10224039, 10727395, 12628346]; NME1 [PMID 9572882, 9916796, 9924799, 10224039, 10888887, 12628346 and 3 more]; NME1-NME2 [PMID 10224039, 12628346]; NME2 [PMID 9572882, 9916796, 9924799, 10224039, 10888887, 12628346 and 3 more]; NME3 [PMID 9572882, 9916796, 10224039, 10888887, 12628346, 18157129 and 2 more]; NME4 [PMID 9098850, 9572882, 9916796, 10224039, 10888887, 12628346 and 3 more]; NME5 [PMID 9572882, 9916796, 10224039, 10888887, 12628346, 18157129 and 2 more]; NME6 [PMID 9572882, 9916796, 10224039, 10888887, 12628346, 18157129 and 2 more]; NME7 [PMID 9572882, 9916796, 10224039, 10888887, 12628346, 18157129 and 2 more]; NUDT2 [PMID 7767787, 9479504, 10224039, 12628346]; PKLR [PMID 1896471, 2040271, 3126495, 10224039, 11960989, 12628346 and 5 more]; PKM [PMID 1896471, 2040271, 3126495, 10224039, 11960989, 12628346 and 5 more]; SGPL1 [PMID 1459, 8132483, 10224039, 12628346, 14598172, 18406340]; SLC25A19 [PMID 10224039, 11226231, 12628346].
ATP6V1C1 catalyses a step that follows the step catalysed by SLC25A4 [PMID 2648994, 5840415, 5857365, 9587671, 10224039, 11809823 and 4 more]; SLC5A1 [PMID 2490366, 8063771, 10224039, 11024018, 11034615, 12628346 and 1 more]; TMEM54 [PMID 10224039, 12628346].
ATP6V1C1 catalyses a step that precedes the step catalysed by AK1 [PMID 40615, 10224039, 11912132, 12628346, 17662945]; AK5 [PMID 9434148, 10224039, 12628346]; AK7 [PMID 10224039, 12628346]; GUK1 [PMID 177353, 211390, 6248551, 8663313, 10224039, 12628346 and 1 more]; MTAP [PMID 2543672, 3091600, 6785752, 10224039, 12628346, 16000004 and 2 more]; NME1 [PMID 9572882, 9916796, 9924799, 10224039, 10888887, 12628346 and 3 more]; NME1-NME2 [PMID 10224039, 12628346]; NME2 [PMID 9572882, 9916796, 9924799, 10224039, 10888887, 12628346 and 3 more]; NME3 [PMID 9572882, 9916796, 10224039, 10888887, 12628346, 18157129 and 2 more]; NME4 [PMID 9098850, 9572882, 9916796, 10224039, 10888887, 12628346 and 3 more]; NME5 [PMID 9572882, 9916796, 10224039, 10888887, 12628346, 18157129 and 2 more]; NME6 [PMID 9572882, 9916796, 10224039, 10888887, 12628346, 18157129 and 2 more]; NME7 [PMID 9572882, 9916796, 10224039, 10888887, 12628346, 18157129 and 2 more]; PKLR [PMID 1896471, 2040271, 3126495, 10224039, 11960989, 12628346 and 5 more]; PKM [PMID 1896471, 2040271, 3126495, 10224039, 11960989, 12628346 and 5 more]; PYGB [PMID 2667896, 3346228, 10224039, 10949035, 12628346, 17662945]; PYGL [PMID 2667896, 3346228, 10224039, 10949035, 12628346, 17662945]; PYGM [PMID 2667896, 3346228, 10224039, 10949035, 12628346, 17662945]; RRM1 [PMID 10224039, 12628346, 14729598]; RRM2 [PMID 10224039, 12628346, 14729598]; SGPL1 [PMID 1459, 8132483, 10224039, 12628346, 14598172, 18406340]; SLC25A4 [PMID 2648994, 5840415, 5857365, 9587671, 10224039, 11809823 and 4 more]; TMEM54 [PMID 10224039, 12628346].
ATP6V1C1 controls consumption of ATP(4-) [PMID 10224039, 12628346, 17662945]; water [PMID 10224039, 12628346, 17662945].
ATP6V1C1 controls production of ADP [PMID 10224039, 12628346]; hydrogenphosphate [PMID 10224039, 12628346, 17662945]; proton [PMID 10224039, 12628346].
ATP6V1C1 is in a complex with ATP6V1A; ATP6V1B1; ATP6V1B2; ATP6V1D; ATP6V1E1; ATP6V1E2; ATP6V1F; ATP6V1G1; ATP6V1G2; ATP6V1G3; ATP6V1H.